# Relamorelin (USAN/INN)
KEGG drug D10660

## Properties
* Formula: C43H50N8O5S
* Exact mass: 790.3625
* Mol weight: 790.97

## Efficacy
* Laxative, Growth hormone secretagogue receptor (GHSR) agonist

## Targets
* GHSR

## Pathways of the targets
* Neuroactive ligand-receptor interaction (hsa04080)

## Classification
* Target-based classification of drugs > G Protein-coupled receptors > Rhodopsin family > Ghrelin > GHSR

## Cross-references
* CAS: 661472-41-9
* PubChem: 254741621
